MNXR192920: reaction in the MetaNetX namespace

Reaction: 4alpha,14alpha-dimethyl-5alpha-cholesta-8,24-dien-3beta-ol + a reduced flavin + O2 = 4alpha-methyl-14alpha-hydroxymethyl-5alpha-cholesta-8,24-dien-3beta-ol + an oxidized flavin + H2O
Not balanced or not checked.
Compounds:
- 4alpha,14alpha-dimethyl-5alpha-cholesta-8,24-dien-3beta-ol (MNXM10242; metacycM:CPD-12852), C29H48O, charge 0, SMILES CC(C)=CCC[C@@H](C)[C@H]1CC[C@@]2(C)C3=C(CC[C@]12C)[C@@]1(C)CC[C@H](O)[C@@H](C)[C@@H]1CC3
- a reduced flavin (MNXM728238; chebi:62787), C12H11N4O2*, charge 0, SMILES [*]N1C2=CC(C)=C(C)C=C2NC2=C1NC(=O)NC2=O
- O2 (MNXM735438; chebi:15379), O2, charge 0, SMILES O=O
- 4alpha-methyl-14alpha-hydroxymethyl-5alpha-cholesta-8,24-dien-3beta-ol (MNXM1132201; metacycM:CPD-22765), C29H48O2, charge 0, SMILES CC(C)=CCC[C@@H](C)[C@H]1CC[C@@]2(CO)C3=C(CC[C@]12C)[C@@]1(C)CC[C@H](O)[C@@H](C)[C@@H]1CC3
- an oxidized flavin (MNXM729100; chebi:60531), C12H8N4O2*, charge -1, SMILES [*]N1C2=CC(C)=C(C)C=C2N=C2C(=O)[N-]C(=O)N=C21
- H2O (WATER; mnx:WATER), H2O, charge 0, SMILES [H]O[H]

The same reaction in each source database:
- MetaCyc RXN-21165: 4alpha,14alpha-dimethyl-5alpha-cholesta-8,24-dien-3beta-ol + dioxygen + a reduced [NADPH-hemoprotein reductase] => 4alpha-methyl-14alpha-hydroxymethyl-5alpha-cholesta-8,24-dien-3beta-ol + H2O + an oxidized [NADPH-hemoprotein reductase]
